p2rx1 (ZFIN:ZDB-GENE-030319-1)
Organism: Danio rerio
Type: Gene Ontology causal activity model

Annotated activities:
- p2rx1 has extracellularly ATP-gated monoatomic cation channel activity [PMID 18850305]
- p2rx1 has purinergic nucleotide receptor activity [PMID 18850305]